ammonia assimilation cycle II

Organisms with evidence: Lupinus angustifolius, Oryza sativa, Pisum sativum, Vitis vinifera, Zea mays, Arabidopsis thaliana
Source: PlantCyc 17.0

Reaction steps:
1. ammonium + L-glutamate + ATP => H+ + L-glutamine + ADP + phosphate (EC 6.3.1.2; GLUTAMINESYN-RXN)
   enzyme: glutamine synthetase [Arabidopsis thaliana], encoded by AT1G66200, AT5G37600, AT3G17820, AT5G16570; located in cytosol; evidence: PMID 14757761. Note: Plants have two types of glutamine synthetase isoenzymes: one located in the cytosol (GS1) and the other in the chloroplast (GS2). The Arabidopsis GS1 is encoded by a small subfamily of five genes, whereas GS2 is encoded by a single gene. GS1 is the major form of glutamine synthetase detected in the root. In leaves, both GS1 and GS2 are abundant. Four genes encoding the cytosolic glutamine synthetase, GLN1;1, GLN1;2, GLN1;3 and GLN1;4 are expressed in the root but in different cell types. GLN1;1 and GLN1;4 have high substrate affinities. GLN1;2 and GLN1;3 have low substrate affinities. GLN1;1 is up-regulated under nitrogen limitation and down-regulated by ammonium excess. GLN1;4 is also up-regulated under nitrogen starvation but in less abundance than GLN1;1. On the other hand, GLN1;2 is up-regulated by ammonium. GLN1;3 is inhibited by a high concentration of glutamate.
   enzyme: glutamine synthetase [Arabidopsis thaliana], encoded by AT5G35630; evidence: PMID 15273293. Note: The enzyme is dual targeted to mitochondria and chloroplasts. Glutamine synthase (GS) activity was detected in highly purified Arabidopsis leaf mitochondria and in purified chloroplasts. The GS activity in light-adapted leaf mitochondrial was 4-fold higher than the leaf GS activity and the mitochondrial GS activity was dark-stable. Furthermore, both mitochondrial and chloroplastic GS activities were shown induced in response to CO2 limitation, a photorespiratory stress. In contrast, GS activity was absent in root mitochondria. All these support a role of the mitochondrial GS in photorespiratory ammonia re-fixation.
   enzyme: cytosolic glutamine synthetase [Solanum lycopersicum], gene not recorded. Note: A novel cytosolic glutamine synthetase was found to be induced in mesophyll tissues of PSt infested or phosphinothricin treated tomato leaves. The possible role for glutamine synthetase in nitrogen mobilization during infection was explored in this study.
2. 2-oxoglutarate + L-glutamine + 2 reduced ferredoxin [iron-sulfur] cluster + 2 H+ => 2 L-glutamate + 2 oxidized ferredoxin [iron-sulfur] cluster (EC 1.4.7.1; GLUTAMATE-SYNTHASE-FERREDOXIN-RXN)
   enzyme: glutamate synthase [Vitis vinifera], gene not recorded (protein glutamate synthase (ferredoxin-dependent)). Note: There are two isoforms of glutamate synthase in plants, a ferredoxin-dependent form and an NADH-dependent form. The two isoforms are distributed in different tissues and at different developmental stages [PMID 12231780, 15501908]. The ferredoxin-dependent isoform is the major enzymic form in green leaves. It is essential for the re-assimilation of ammonium released from photorespiration and from primary ammonium assimilation. Most reported plant ferredoxin-dependent isoforms are monomeric.
   enzyme: glutamate synthase (ferredoxin-dependent) [Arabidopsis thaliana], encoded by AT5G04140; evidence: PMID 9596633. Note: There are two genes in Arabidopsis encoding ferredoxin-dependent glutamate synthase. GLU1 is primarily expressed in the leaves and its expression is induced by light and sucrose, whereas GLU2 is preferentially expressed in roots. Both GLU1 and GLU2 have a chloroplast targetting signal. GLU1 plays a major role in assimilating the large amount of ammonia released from photorespiration and is also involved in primary nitrogen assimilation in leaves. GLU2 may be involved in primary nitrogen assimilation in roots. The GLU1 mutant which has drastically reduced leaf Fd-GOGAT activities is not viable under photorespiration conditions. The GLU1 mutant does not respond to exogenously supplied inorganic nitrogen under normal conditions.

Genes (6): AT1G66200, AT5G37600, AT5G35630, AT3G17820, AT5G16570, AT5G04140

Identifier: PWY-6964
Pathway class: Ammonia Assimilation
Part of: superpathway of ammonia assimilation (plants)
Expected taxonomic range: Cyanobacteriota; Bacillariophyta; Viridiplantae
References: PMID 11912240

Summary:
The primary nitrogen assimilation routes in photosynthetic eukaryotes and prokaryotes are nitrogen fixation, nitrate assimilation, and ammonia assimilation. Ammonia is liberated by photorespiration, protein and amino acid metabolism, and the breakdown of nitrogen transport compounds. The rate of ammonia generation during photorespiration is about 10 times the rate of nitrate assimilation. The ammonia released from photorespiration is immediately re-assimilated via the ammonia assimilation cycle. The net result of this cycle is the conversion of one molecule of ammonia to one molecule of glutamate at the expense of one ATP molecule. The pathway includes two steps catalyzed by glutamine synthetase (GS) and glutamate synthase (also known as glutamine oxoglutarate aminotansferase or GOGAT), and thus is often referred to as the GS/GOGAT pathway. Two types of GOGAT are known in photosynthetic organisms - NADH-dependent, and ferredoxin-dependent. NADH-GOGAT is found in the nucleus of vascular plants, fungi, and diatoms (see ammonia assimilation cycle I). The ferredoxin-dependent enzyme is only found in Cyanobacteria and photosynthetic eukaryotes (this pathway). An NADPH-dependent version of GOGAT is found in non-photosynthetic bacteria and archaea (see ammonia assimilation cycle III).
